RHEA:65240: (11Z)-octadecenoyl-CoA + H2O = (11Z)-octadecenoate + CoA + H(+)

Participants:
- (11Z)-octadecenoyl-CoA [(11Z)-octadecenoyl-CoA(4−)]: CHEBI:75121; formula C39H64N7O17P3S, charge -4; SMILES CCCCCC/C=C\CCCCCCCCCC(=O)SCCNC(=O)CCNC(=O)[C@H](O)C(C)(C)COP(=O)([O-])OP(=O)([O-])OC[C@H]1O[C@@H](n2cnc3c(N)ncnc32)[C@H](O)[C@@H]1OP(=O)([O-])[O-]
- H2O [water]: CHEBI:15377; formula H2O, charge 0; SMILES O
- (11Z)-octadecenoate [cis-vaccenate(1−)]: CHEBI:30827; formula C18H33O2, charge -1; SMILES CCCCCC/C=C\CCCCCCCCCC(=O)[O-]
- CoA [coenzyme A(4−)]: CHEBI:57287; formula C21H32N7O16P3S, charge -4; SMILES CC(C)(COP(=O)([O-])OP(=O)([O-])OC[C@H]1O[C@@H](n2cnc3c(N)ncnc32)[C@H](O)[C@@H]1OP(=O)([O-])[O-])[C@@H](O)C(=O)NCCC(=O)NCCS
- H(+) [hydron]: CHEBI:15378; formula H, charge 1; SMILES [H+]
Reaction SMILES (left to right): CCCCCC/C=C\CCCCCCCCCC(=O)SCCNC(=O)CCNC(=O)[C@H](O)C(C)(C)COP(=O)([O-])OP(=O)([O-])OC[C@H]1O[C@@H](N2C=NC3=C2N=CN=C3N)[C@H](O)[C@@H]1OP(=O)([O-])[O-].[H]O[H]>>CCCCCC/C=C\CCCCCCCCCC(=O)[O-].CC(C)(COP(=O)([O-])OP(=O)([O-])OC[C@H]1O[C@@H](N2C=NC3=C2N=CN=C3N)[C@H](O)[C@@H]1OP(=O)([O-])[O-])[C@@H](O)C(=O)NCCC(=O)NCCS.[H+]
Status: approved, chemically balanced.
Gene Ontology function: GO:0052816 long-chain fatty acyl-CoA hydrolase activity
Specific form of: a long-chain fatty acyl-CoA + H2O = a long-chain fatty acid + CoA + H(+) (RHEA:67680)

Enzymes curated in Swiss-Prot (2 proteins, 2 organisms):
- Escherichia coli (strain K12): tesA, Thioesterase 1/protease 1/lysophospholipase L1 (P0ADA1; physiological direction left-to-right; experimental; PMID:4554913)
- Escherichia coli O6:H1 (strain CFT073 / ATCC 700928 / UPEC): tesA, Thioesterase 1/protease 1/lysophospholipase L1 (P0ADA2; physiological direction left-to-right; by similarity)

Literature: PMID:4554913
